Organism: Homo sapiens
Assembly: Heterotetramer

Components:
iron(3+) (CHEBI:29034), 1 copy
zinc(2+) (CHEBI:29105), 1 copy
calcium(2+) (CHEBI:29108), 8 copies
AKAP5 (A-kinase anchor protein 5, UniProt P24588), 1 copy
PPP3CA (Protein phosphatase 3 catalytic subunit alpha, UniProt Q08209), 1 copy
PPP3R2 (Calcineurin subunit B type 2, UniProt Q96LZ3), 1 copy
one of CALM1 (Calmodulin-1, UniProt P0DP23), CALM2 (Calmodulin-2, UniProt P0DP24), CALM3 (Calmodulin-3, UniProt P0DP25), 1 copy

EC: 3.1.3.16
Rhea reactions: RHEA:47004, RHEA:20629
Evidence: biological system reconstruction evidence based on inference from background scientific knowledge used in manual assertion (ECO:0005547)
References: PMID 11015619

Complex: Calcineurin-Calmodulin-AKAP5 complex, alpha-R2 variant
Complex Portal accession: CPX-1114
Also called: AKAP5:CALM1:PPP3CA:PPP3R2; AKAP5:CALM2:PPP3CA:PPP3R2; AKAP5:CALM3:PPP3CA:PPP3R2; Calcineurin - AKAP79 complex; CN - AKAP5 complex, alpha variant; PP2B - AKAP5 complex, alpha variant

Calcium-dependent, calmodulin-stimulated protein phosphatase calcineurin in complex with plasma-membrane anchor protein AKAP5. Calcineurin is important for cardiac development and pathophysiology, for nervous-system development and for some of the plastic changes in neurons that are believed to underlie learning and memory. AKAP5 recruits calcineurin to the vicinity of L-type Ca2+ channels for their activation by elevated Ca2+ entering the cell. AKAP5 balances the opposing effects of calcineurin and protein kinase A (PKA) (P17612) on neuronal voltage-gated L-type Ca2+ channels and coordinates the activities of calcineurin, PKA and PKC on a number of other channels and receptors. Despite its atypical PxIxIT calcineurin-recognition motif that confers stronger binding affinity by calcineurin than other substrates it allows for effective disengagement of calcineurin to couple channel activation with downstream signaling events. The calcineurin-AKAP5 complex has been shown to promote NFAT signaling.

Properties: Calcineurin is a heterodimer consisting of calcineurin A (PPP3CA) and calcineurin B (PPP3R2) subunits. Binding of AKAP5 occurs along beta-strand 14 of calcineurin A subunit.

Gene Ontology: protein serine/threonine phosphatase complex (GO:0008287); protein serine/threonine phosphatase complex (GO:0008287); calmodulin-dependent protein phosphatase activity (GO:0033192); cytosol (GO:0005829); ion channel binding (GO:0044325); positive regulation of calcium ion import across plasma membrane (GO:1905665); positive regulation of calcineurin-NFAT signaling cascade (GO:0070886)